Lingo2, Adam10 mouse PMID:39443477
Organism: Mus musculus
Type: Gene Ontology causal activity model
Gene products: Adam10, Lingo2

Steps, upstream to downstream:
1. activity of Lingo2 [mutant phenotype: PMID 39443477]
   is causally upstream of or within step 2 (excitatory synapse assembly) [mutant phenotype: PMID 39443477]

2. excitatory synapse assembly
   happens during: response to xenobiotic stimulus [PMID 39443477]
   occurs in: neuron [PMID 39443477]

3. activity of Lingo2 [mutant phenotype: PMID 39443477]
   is causally upstream of or within step 4 (response to xenobiotic stimulus) [mutant phenotype: PMID 39443477]

4. response to xenobiotic stimulus
   input: valproic acid [PMID 39443477]

5. activity of Adam10 [direct assay: PMID 39443477]
   is causally upstream of or within step 6 (protein processing) [direct assay: PMID 39443477]

6. protein processing
   input: Lingo2 [PMID 39443477]

7. response to xenobiotic stimulus
   input: valproic acid [PMID 39443477]